goshonoside-F5
Sus scrofa, Comparative Toxicogenomics Database, MeSH C000588444

Effects on cell and tissue processes:
- [deoxynivalenol affects regulation of cellular metabolic process] which results in decreased abundance of goshonoside-F5, in Intestinal Mucosa, Cell Line (PMID 35307453)
